heptadecane biosynthesis

Organism: Synechococcus elongatus PCC 7942
Source: SynelCyc 26.5

Identifier: PWY-6622
Synonyms: alkane biosynthesis
Pathway class: Alkane Biosynthesis
Evidence: computational, experimental
References: PMID 20671186

Summary:
There have been several reports of the production of alkanes in cyanobacteria. The most common alkanes observed are pentadecane and heptadecane [PMID 17731762, 12495426]. These alkanes are prduced from fatty acids in three steps - activation of the fatty acid by an acyl-carrier-protein, reduction of the activated fatty acid to an aldehyde, and decarbonylation of the aldehyde, resulting in an alkane that is one carbon short of the original fatty acids. Since most fatty acids have an even number of carbons (fatty acids are synthesized by the addition of two carbon units), the resulting alkanes have an odd number of carbons.

It should be noted that alkanes are produced in other organisms as well - for example, in the production of plant cuticular waxes [PMID 18251711], as insect pheromones [PMID 10406089], in green algae [PMID 15630516], in fungi [PMID 18957585] and in bacteria other than cyanobacteria [PMID 6025301, 15170379].

Recently the genes that are responsible for alkane biosynthesis in cyanobacteria have been identified and cloned from several strains of cyanobacteria [PMID 20671186]. The SYNPCC7942_1594 and SYNPCC7942_1593 genes encode an acyl-[acp] reductase and an aldehyde decarbonylase, respectively.

These two genes are located next to each other on the chromosomes of most strains that were studied, and appear to form an operon. In Synechococcus elongatus the two genes reside in an operon with a third gene, accA, which encodes the α subunit of the carboxyl transferase component of acetyl-CoA carboxylase. Extracts of E. coli expressing the two genes contained substantial quantities of odd-chain alkanes and alkenes.

Reactions in order:
1. stearate + a soluble [acyl-carrier protein] + ATP => a stearoyl-[acp] + AMP + diphosphate (EC 6.2.1.20; RXN-13268)
   enzyme: stearate—[acyl-carrier-protein] ligase, encoded by fadD (SYNPCC7942_0918); evidence: computational, PMID 15189570
2. a stearoyl-[acp] + NAD(P)H + H+ => octadecanal + NAD(P)+ + a soluble [acyl-carrier protein] (EC 1.2.1.80; RXN-11707)
   enzyme: octadecanyl-[acp] reductase, encoded by SYNPCC7942_1594; cofactors: Mg2+; evidence: experimental, PMID 20671186
3. octadecanal + oxygen + 2 NADPH + H+ => heptadecane + formate + H2O + 2 NADP+ (EC 4.1.99.5; OCTADECANAL-DECARBONYLASE-RXN)
   enzyme: octadecanal decarbonylase, encoded by SYNPCC7942_1593; evidence: experimental, PMID 20671186

Genes (3): fadD, SYNPCC7942_1594, SYNPCC7942_1593
